Curated chemical-gene interactions, Comparative Toxicogenomics Database
Organism: Mus musculus

The compound results in decreased expression of protein:
- Gpt, Tnf (PMID 33421258)

Interactions in context:
- the compound inhibits the reaction [Dietary Fats results in increased expression of IL1B protein] (PMID 33421258)
- the compound inhibits the reaction [Dietary Fats results in increased expression of IL6 protein] (PMID 33421258)
- the compound inhibits the reaction [Dietary Fats results in increased expression of INS1 protein] (PMID 33421258)
- the compound inhibits the reaction [Dietary Fats results in increased phosphorylation of NFKBIA protein] (PMID 33421258)
- the compound inhibits the reaction [Dietary Fats results in increased expression of RELA protein] (PMID 33421258)
- the compound inhibits the reaction [Dietary Fats results in increased expression of TNF protein] (PMID 33421258)

Effects on cell and tissue processes:
- the compound inhibits the reaction [[Dietary Fats affects bile acid metabolic process] which results in increased abundance of Bile Acids and Salts], in Plasma (PMID 33421258)
- the compound inhibits the reaction [[Dietary Fats affects cholesterol metabolic process] which results in decreased abundance of Cholesterol, LDL], in Plasma (PMID 33421258)
- the compound inhibits the reaction [[Dietary Fats affects cholesterol metabolic process] which results in increased abundance of Cholesterol], in Plasma (PMID 33421258)
- the compound inhibits the reaction [[Dietary Fats affects cholesterol metabolic process] which results in increased abundance of Cholesterol, HDL], in Plasma (PMID 33421258)
- the compound inhibits the reaction [[Dietary Fats affects glucose metabolic process] which results in increased abundance of Glucose], in Blood (PMID 33421258)
- the compound affects glutathione metabolic process, in Liver (PMID 33421258)
- [the compound affects glutathione metabolic process] which results in increased abundance of Glutathione, in Liver (PMID 33421258)
- the compound inhibits the reaction [[Dietary Fats affects glutathione metabolic process] which results in decreased abundance of Glutathione], in Liver (PMID 33421258)
- the compound inhibits the reaction [[Dietary Fats affects lipid catabolic process] which results in increased abundance of Malondialdehyde], in Liver (PMID 33421258)
- the compound inhibits the reaction [Dietary Fats results in increased lipid droplet formation], in Liver (PMID 33421258)
- the compound inhibits the reaction [Dietary Fats results in decreased superoxide dismutase activity], in Liver (PMID 33421258)
- the compound inhibits the reaction [[Dietary Fats affects triglyceride metabolic process] which results in increased abundance of Triglycerides], in Plasma (PMID 33421258)

Compound: trelagliptin (MeSH C000595449)
